Reaction: uridine(20b) in tRNA (MNXM1090663) + NADPH (MNXM738702) = 5,6-dihydrouridine(20b) in tRNA (MNXM1090664) + NADP(+) (MNXM5)
Not balanced or not checked.
Compounds:
- uridine(20b) in tRNA (MNXM1090663; rheaG:13537)
- NADPH (MNXM738702; chebi:57783), C21H26N7O17P3, charge -4, SMILES NC(=O)C1=CN([C@@H]2O[C@H](COP(=O)([O-])OP(=O)([O-])OC[C@H]3O[C@@H](N4C=NC5=C4N=CN=C5N)[C@H](OP(=O)([O-])[O-])[C@@H]3O)[C@@H](O)[C@H]2O)C=CC1
- 5,6-dihydrouridine(20b) in tRNA (MNXM1090664; rheaG:13538)
- NADP(+) (MNXM5; chebi:58349), C21H25N7O17P3, charge -3, SMILES NC(=O)C1=CC=C[N+]([C@@H]2O[C@H](COP(=O)([O-])OP(=O)([O-])OC[C@H]3O[C@@H](N4C=NC5=C4N=CN=C5N)[C@H](OP(=O)([O-])[O-])[C@@H]3O)[C@@H](O)[C@H]2O)=C1

The same reaction in each source database:
- Rhea: 5,6-dihydrouridine(20b) in tRNA + NADP(+) = uridine(20b) in tRNA + NADPH + H(+)

Names: tRNA-dihydrouridine(20a/20b) synthase [NAD(P)(+)]
EC numbers: 1.3.1.90 (tRNA-dihydrouridine(20a/20b) synthase [NAD(P)(+)])
Source identifiers: Rhea 53356
MetaNetX MNXR170042
